Pathway figure: NF-kB/E2F/Rb and p53/p21 pathways by proteasome.NF-kB/E2F/Rb pathway: under unstimulated conditions, NF-kB is kept inactive in the cytosol by IkB inhibitor
Paper: The proteasome as a druggable target with multiple therapeutic potentialities: Cutting and non-cutting edges. G.R. Tundo, et al. Pharmacol Ther. 2020 Sep;213:107579-107579. PMC7236745, F3
Text mining of the figure suggests these Homo sapiens genes: APC, MDM2, CDK2, CCNO, PCNA, CDK1, CCNB1

Caption: Regulation of NF-kB/E2F/Rb and p53/p21 pathways by proteasome.NF-kB/E2F/Rb pathway: under unstimulated conditions, NF-kB is kept inactive in the cytosol by IkB inhibitor. Different stimuli (e.g., cytokines, stressors, Pathogen Associated Molecular Patterns), generically indicated as green spheres on membrane receptors, phosphorylate and activate IKKBγ subunit which thereafter phosphorylate IkB through the kinase activity held by the α and β subunits. Phosphorylated IkB is ubiquitinated and degraded by the 26S proteasome. Free NF-kB dimers translocate into the nucleus, where transcription of target genes occurs. Cyclin D1 (CCDN1) expression allows the cyclin D1-Cdk4/6 complex to form. This complex phosphorylates Rb protein, inducing its detachment from EF2 transcription factor. Free EF2 enters the nucleus and transcribes cyclin E (not shown), cyclin A and genes involved in DNA synthesis: this triggers the progression toward the S-phase.p53/p21 pathway: under physiological conditions, p53 degradation is predominantly orchestrated by the E3-ligase MDM2, which promotes its poly-ubiquitination, and, thus, its degradation by the 26S proteasome. A number of stimuli activate the p53 pathway, inducing its tetramerization and translocation into the nucleus. Herein, p53 triggers the transcription of pro-apoptotic factors (i.e., Noxa and Bax, not shown) and CdkI p21. When expressed, p21 binds to: (i) Cdk2/cyclin E (CCNE1) complex, blocking the entry of the cell into the S phase; (ii) cyclin B (CCNB1)/Cdk1 complex, leading to a growth arrest in the G2 phase; (iii) PCNA, inhibiting DNA replication. p21 levels are also modulated through the ubiquitin-dependent degradation by the 26S, and further by a ubiquitin -independent pathway by the 20S.Figure legend is restricted to NF-kB and p53, whose mechanisms of transcription induction is not sketched. PIs stands for Proteasome Inhibitors and the red arrows indicate the steps of NF-kB, p53 and p21 turn-over which are blocked by this class of drugs.
